Organism: Homo sapiens

Steps (the source gives no order; links and order are inferred where one step's product is used by another):

Reaction 1: Complex assembly
Reaction: LRP6 + FRIZZLED (FZD1) => LRP6/FRIZZLED
Where:
  LRP6/FRIZZLED = complex of LRP6, FRIZZLED (FZD1)
Followed by: step 2

Reaction 2: Complex assembly
Reaction: WNT (WNT1) [extracellular region] + LRP6/FRIZZLED => WNT/LRP6/FRIZZLED
Inhibitors (-): WIF-1 (WIF1) [extracellular region]
Where:
  WNT/LRP6/FRIZZLED = complex of WNT (WNT1), LRP6, FRIZZLED (FZD1)
Followed by: step 3, step 4

Reaction 3
Reaction: DVL (DVL1) => DVL (DVL1) {active}
Catalyst: WNT/LRP6/FRIZZLED | CK-II (CSNK2A1)
Inhibitors (-): NAKED
Where:
  NAKED = any of NKD2, NKD1
Followed by: step 5, step 6

Reaction 4
Reaction: DVL (DVL1) => DVL (DVL1) {active}
Catalyst: WNT/LRP6/FRIZZLED | CK-1
Inhibitors (-): NAKED
Where:
  CK-1 = any of CK-1-alpha, CK-1-delta
Followed by: step 5, step 6

Reaction 5
Reaction: PP2A (PPP2R5D) => PP2A (PPP2R5D) {active}
Catalyst: DVL (DVL1) {active}
Followed by: step 19, step 7

Reaction 6: Complex assembly
Reaction: AXIN/APC/beta-catenin [cytoplasm] => AXIN (AXIN1) {active} + beta-catenin (CTNNB1) {active} + activated blood coagulation factor xiv (PROC) {active}
Catalyst: GSK3-beta (GSK3B) {active}
Inhibitors (-): DVL (DVL1) {active}
Where:
  AXIN/APC/beta-catenin = complex of activated blood coagulation factor xiv (PROC), beta-catenin (CTNNB1), AXIN (AXIN1)
Followed by: step 14, step 7

Reaction 7
Reaction: AXIN (AXIN1) {active} + beta-catenin (CTNNB1) {active} + activated blood coagulation factor xiv (PROC) {active} => beta-catenin (CTNNB1) [cytoplasm] + activated blood coagulation factor xiv (PROC) + AXIN (AXIN1)
Catalyst: PP2A (PPP2R5D) {active}
Followed by: step 8, step 10

Reaction 8: Complex assembly
Reaction: beta-catenin (CTNNB1) [cytoplasm] + activated blood coagulation factor xiv (PROC) + AXIN (AXIN1) => AXIN/APC/beta-catenin [cytoplasm]
Followed by: step 6, step 9

Reaction 9: Complex assembly
Reaction: AXIN/APC/beta-catenin [cytoplasm] => AXIN (AXIN1) {active} + beta-catenin (CTNNB1) {active} + activated blood coagulation factor xiv (PROC) {active}
Catalyst: GSK3-beta (GSK3B) {active}
Inhibitors (-): FRAT1
Followed by: step 14, step 7

Reaction 10: Transport
Reaction: beta-catenin (CTNNB1) [cytoplasm] => beta-catenin (CTNNB1) [nucleus]
Followed by: step 11

Reaction 11: Complex assembly
Reaction: LEF1 + beta-catenin (CTNNB1) => beta-catenin/LEF1
Compartment: nucleus
Where:
  beta-catenin/LEF1 = complex of beta-catenin (CTNNB1), LEF1
Followed by: step 12, step 13

Reaction 12: Gene expression
Product: CYCLIN D1 (CCND1)
Activators (+): beta-catenin/LEF1 [nucleus]

Reaction 13: Gene expression
Product: CONNEXIN 43 (GJA1)
Activators (+): beta-catenin/LEF1 [nucleus]

Reaction 14: Complex assembly
Reaction: beta-catenin (CTNNB1) {active} + beta-TRCP (BTRC) => beta-catenin/beta-TRCP
Where:
  beta-catenin/beta-TRCP = complex of beta-catenin (CTNNB1) {active}, beta-TRCP (BTRC)

Reaction 15
Reaction: PI3K => PI3K {active}
Catalyst: ceramide
Where:
  PI3K = complex of PI3K regulatory subunit polypeptide 1 (PIK3R1), phosphatidylinositol-4,5-bisphosphate 3-kinase (PIK3CA)
  PI3K {active} = complex of PI3K regulatory subunit polypeptide 1 (PIK3R1), phosphatidylinositol-4,5-bisphosphate 3-kinase (PIK3CA)
Followed by: step 16

Reaction 16
Reaction: PIP2 => PIP3
Catalyst: PI3K {active}
Followed by: step 17

Reaction 17
Reaction: PDK-1 (PDPK1) => PDK-1 (PDPK1) {active}
Catalyst: PIP3
Followed by: step 18

Reaction 18
Reaction: AKT (AKT1) => AKT (AKT1) {active}
Catalyst: PDK-1 (PDPK1) {active}
Followed by: step 20, step 21, step 19

Reaction 19
Reaction: AKT (AKT1) {active} => AKT (AKT1)
Catalyst: PP2A (PPP2R5D) {active}
Followed by: step 18

Reaction 20
Reaction: IKKs => IKKs {active}
Catalyst: AKT (AKT1) {active}
Where:
  IKKs = any of IKK-beta (IKBKB), IKK-alpha (CHUK), IKK3 (IKBKG)
  IKKs {active} = any of IKK-beta (IKBKB), IKK-alpha (CHUK), IKK3 (IKBKG)
Followed by: protein ubiquitination

Reaction 21
Reaction: GSK3-beta (GSK3B) {active} => GSK3-beta (GSK3B)
Catalyst: AKT (AKT1) {active}

Reaction 22: Complex assembly
Reaction: TLR4/TLR4/TIRAP/TOLLIP/MYD88/IRAK/PKR/MD-2 + CD14/LBP + lipopolysaccharide [extracellular region] => LPS/TLR4/TLR4/TIRAP/TOLLIP/MYD88/IRAK/PKR/MD-2/CD14/LBP
Where:
  TLR4/TLR4/TIRAP/TOLLIP/MYD88/IRAK/PKR/MD-2 = complex of IRAK (IRAK1), TIRAP, MD-2 (LY96), PRKR (EIF2AK2), TOLLIP, MYD88, 2 TLR4
  CD14/LBP = complex of 3-hydroxyisobutyryl-coa dehydrogenase (EHHADH), CD14
  LPS/TLR4/TLR4/TIRAP/TOLLIP/MYD88/IRAK/PKR/MD-2/CD14/LBP = complex of IRAK (IRAK1), 3-hydroxyisobutyryl-coa dehydrogenase (EHHADH), lipopolysaccharide, TIRAP, CD14, MD-2 (LY96), TOLLIP, PRKR (EIF2AK2), MYD88, 2 TLR4
Followed by: ceramide biosynthetic process

Reaction 23: Complex assembly
Reaction: DKK2 + LRP6 + KRM2 (KREMEN2) => DKK2/LRP6/KRM2
Where:
  DKK2/LRP6/KRM2 = complex of LRP6, KRM2 (KREMEN2), DKK2

Reaction 24: Complex assembly
Reaction: LRP6 + DKK1 + KRM2 (KREMEN2) => DKK1/LRP6/KRM2
Where:
  DKK1/LRP6/KRM2 = complex of LRP6, KRM2 (KREMEN2), DKK1

Reaction 25: Transport
Reaction: NF-kappa-B {form 2} [cytoplasm] => NF-kappa-B {form 2} [nucleus]
Where:
  NF-kappa-B {form 2} = complex of p50, RELA

Participating genes (38): AKT1, AXIN1, BTRC, CCND1, CD14, CHUK, CSNK2A1, CTNNB1, DKK1, DKK2, DVL1, EHHADH, EIF2AK2, FRAT1, FZD1, GJA1, GSK3B, IKBKB, IKBKG, IRAK1, KREMEN2, LEF1, LRP6, LY96, MYD88, NKD1, NKD2, PDPK1, PIK3CA, PIK3R1, PPP2R5D, PROC, RELA, TIRAP, TLR4, TOLLIP, WIF1, WNT1

These steps make up the pathway: inactivation of gsk3 by akt causes accumulation of b-catenin in alveolar macrophages
BioCarta (as imported by the Pathway Interaction Database) gsk3pathway

Outcomes:
- ceramide biosynthetic process: activators (+): LPS/TLR4/TLR4/TIRAP/TOLLIP/MYD88/IRAK/PKR/MD-2/CD14/LBP
- protein ubiquitination: activators (+): IKKs {active}